nickel chloride
Oryzias latipes, Comparative Toxicogenomics Database, MeSH C022838

Effects on cell and tissue processes:
- nickel chloride affects embryo development, in Embryo, Nonmammalian (PMID 39779229)
- [nickel chloride affects embryo development] which affects eye development, in Embryo, Nonmammalian, Eye (PMID 39779229)
- [nickel chloride affects embryo development] which results in decreased hatching, in Embryo, Nonmammalian (PMID 39779229)
